Polypeptide chain elongation in Escherichia coli (strain UTI89 / UPEC)

Class: Protein biosynthesis

Member: Elongation factor P, gene efp (UTI89_C4745), UniProt Q1R3B2
  Location: Cytoplasm
  Function: Involved in peptide bond synthesis. Alleviates ribosome stalling that occurs when 3 or more consecutive Pro residues or the sequence PPG is present in a protein, possibly by augmenting the peptidyl transferase activity of the ribosome. Modification of Lys-34 is required for alleviation.
  Evidence for the pathway: by sequence model
Member: Elongation factor protein EfpL, gene efpL (UTI89_C2448), UniProt Q1R9P8
  Location: Cytoplasm
  Function: Involved in peptide bond synthesis. Alleviates ribosome stalling at di-proline-containing sequences; in rare cases stalled nascent peptides lacking di-Pro can also be rescued.
  Evidence for the pathway: by sequence model
